Curated chemical-gene interactions, Comparative Toxicogenomics Database
Organism: Canis lupus familiaris

The compound affects the expression of protein:
- BCL2 (PMID 16080513)

Effects on cell and tissue processes:
- the compound results in decreased cell population proliferation, in Epithelium, Cell Line, Tumor (PMID 16080513)

Compound: seocalcitol (MeSH C078903)
